CDSN: pathway-derived functional interactions
Reactome functional interaction network. Organism: Homo sapiens.

- CDSN is acted on by [catalysis] CASP14.
- CDSN is functionally linked, without direction, to [same complex, shared input] CSTA, EVPL, IVL, LCE1A, LCE3D, LORICRIN, PI3, PPL, RPTN, SPRR1A, SPRR1B, SPRR2A, SPRR2B, SPRR2D, SPRR2E, SPRR2F, SPRR2G, SPRR3, TCHH, TGM1.